aniline
Drosophila melanogaster, Comparative Toxicogenomics Database, MeSH C023650

Aniline results in decreased expression of mRNA:
- GstD4, GstD8 (PMID 16161104)
